Compound: 5-Hydroxyindoleacetate
KEGG compound C05635

Properties:
- Formula: C10H9NO3
- Exact mass: 191.0582
- Mol weight: 191.18

Reactions:
- 5-Hydroxyindoleacetaldehyde + NAD+ + H2O <=> 5-Hydroxyindoleacetate + H+ + NADH (R04903, EC 1.2.1.3)
- 5-Hydroxyindoleacetaldehyde + Oxygen + H2O <=> 5-Hydroxyindoleacetate + Hydrogen peroxide (R04904, EC 1.2.3.1)
- S-Adenosyl-L-methionine + 5-Hydroxyindoleacetate <=> S-Adenosyl-L-homocysteine + 5-Methoxyindoleacetate (R04905, EC 2.1.1.4)
- 5-Hydroxyindoleacetate <=> 5-Hydroxyindoleacetylglycine (R04906, EC 6.3.2.-)

Pathways:
- Tryptophan metabolism (map00380)
- Metabolic pathways (map01100)
- Serotonergic synapse (map04726)

Cross-references:
- PubChem: 7946
- ChEBI: 27823
- PDB-CCD: HID[PDBj]
- J-GLOBAL: J11.030B
